SynGO synapse annotation of Lasp1
Organism: Rattus norvegicus
Type: Gene Ontology causal activity model
Rationale: Figure 2C: Lasp1 expression was enriched in PSD fractions, PSD-95 was used as a positive control. Figure 5A-D: Punctate pattern of Lasp1 immunolabelling overlays with postsynaptic marker, PSD-95. Figure 5E: To ensure its localisation on the postsynapse, Lasp1-GFP was transfected into hippocampal neurons and the expression was seen on dendritic spines. Figure 6: Preembedding immunoelectron microscopy demonstrate prominent labelling at the postsynaptic compartment. Note on the antibody used: the paper does not comment on antibody specificity. Taken together, the SynGO term 'postsynapse' was used.. Experimental description: Hippocampal neuronal cultures were derived from Spague-Dawley rats (18 days of gestation).

Annotated activities:
1. activity of Lasp1 [PMID 15372503]
   occurs in: postsynapse (part of hippocampal formation) [PMID 15372503]

Gene products: Lasp1